MNXR100805: Exchange of L-iduronate

Reaction: aldehydo-L-iduronate [side 1] = aldehydo-L-iduronate [side 2]
Mass and charge balanced. Transport between compartments.

The same reaction in each source database:
- BiGG EX_idour_e (Exchange of L-iduronate): L-Iduronate [model boundary] = L-Iduronate [extracellular]
- BiGG IDOURte (L-iduronate transport, extracellular): L-Iduronate [cytosol] = L-Iduronate [extracellular]
- VMH IDOURte: L-iduronate [extracellular] => L-iduronate [cytosol]
- VMH IDOURtex: L-iduronate [extracellular] => L-iduronate [periplasm]
